RHEA:39779: (5Z,8Z,11Z,14Z,17Z)-eicosapentaenoate + reduced [NADPH--hemoprotein reductase] + O2 = (17R,18S)-epoxy-(5Z,8Z,11Z,14Z)-eicosatetraenoate + oxidized [NADPH--hemoprotein reductase] + H2O + H(+)

Left side:
- (5Z,8Z,11Z,14Z,17Z)-eicosapentaenoate [all-cis-5,8,11,14,17-icosapentaenoate]: CHEBI:58562; formula C20H29O2, charge -1; SMILES CC/C=C\C/C=C\C/C=C\C/C=C\C/C=C\CCCC(=O)[O-]
- reduced [NADPH--hemoprotein reductase]: GENERIC:11964; reactive part FMNH2 (CHEBI:57618)
- O2 [dioxygen]: CHEBI:15379; formula O2, charge 0; SMILES O=O
Right side:
- (17R,18S)-epoxy-(5Z,8Z,11Z,14Z)-eicosatetraenoate [17(R),18(S)-EETeTr(1−)]: CHEBI:76634; formula C20H29O3, charge -1; SMILES CC[C@@H]1O[C@@H]1C/C=C\C/C=C\C/C=C\C/C=C\CCCC(=O)[O-]
- oxidized [NADPH--hemoprotein reductase]: GENERIC:11965; reactive part FMN (CHEBI:58210)
- H2O [water]: CHEBI:15377; formula H2O, charge 0; SMILES O
- H(+) [hydron]: CHEBI:15378; formula H, charge 1; SMILES [H+]
Reaction SMILES (left to right): CC/C=C\C/C=C\C/C=C\C/C=C\C/C=C\CCCC(=O)[O-].CC1=C(C)C=C2C(=C1)NC1=C(NC(=O)NC1=O)N2C[C@H](O)[C@H](O)[C@H](O)COP(=O)([O-])[O-].O=O>>CC[C@@H]1O[C@@H]1C/C=C\C/C=C\C/C=C\C/C=C\CCCC(=O)[O-].CC1=C(C)C=C2C(=C1)/N=C1/C(=O)[N-]C(=O)N=C1N2C[C@H](O)[C@H](O)[C@H](O)COP(=O)([O-])[O-].[H]O[H].[H+]
Status: approved, chemically balanced.

Enzymes curated in Swiss-Prot (35 proteins, 15 organisms):
- Homo sapiens (Human): CYP1A1, Cytochrome P450 1A1 (P04798; physiological direction left-to-right; experimental; PMID:15041462, PMID:19965576); CYP1A2, Cytochrome P450 1A2 (P05177; physiological direction left-to-right; experimental; PMID:19965576); CYP3A4, Cytochrome P450 3A4 (P08684; physiological direction left-to-right; experimental; PMID:19965576); CYP2C8, Cytochrome P450 2C8 (P10632; physiological direction left-to-right; experimental; PMID:19965576); CYP2C9, Cytochrome P450 2C9 (P11712; physiological direction left-to-right; experimental; PMID:15766564, PMID:19965576); CYP2C19, Cytochrome P450 2C19 (P33261; physiological direction left-to-right; experimental; PMID:19965576); CYP2J2, Cytochrome P450 2J2 (P51589; physiological direction left-to-right; experimental; PMID:19965576)
- Mus musculus (Mouse): Cyp4a12b, Cytochrome P450 4A12B (A2A974; physiological direction left-to-right; experimental; PMID:17112342); Cyp2c23, Cytochrome P450 2C44 (E9Q5K4; physiological direction left-to-right; by similarity); Cyp1a1, Cytochrome P450 1A1 (P00184; physiological direction left-to-right; by similarity); Cyp1a2, Cytochrome P450 1A2 (P00186; physiological direction left-to-right; by similarity); Cyp4a12a, Cytochrome P450 4A12A (Q91WL5; physiological direction left-to-right; experimental; PMID:17112342)
- Rattus norvegicus (Rat): Cyp1a1, Cytochrome P450 1A1 (P00185; physiological direction left-to-right; by similarity); Cyp1a2, Cytochrome P450 1A2 (P04799; physiological direction left-to-right; by similarity); Cyp2c11, Cytochrome P450 2C11 (P08683; physiological direction left-to-right; experimental; PMID:15766564); Cyp2c23, Cytochrome P450 2C23 (P24470; physiological direction left-to-right; experimental; PMID:15766564)
- Balaenoptera acutorostrata (Common minke whale) (Balaena rostrata): CYP1A2, Cytochrome P450 1A2 (Q3LFT9; physiological direction left-to-right; by similarity); CYP1A1, Cytochrome P450 1A1 (Q3LFU0; physiological direction left-to-right; by similarity)
- Callithrix jacchus (White-tufted-ear marmoset) (Simia Jacchus): CYP1A2, Cytochrome P450 1A2 (O77810; physiological direction left-to-right; by similarity)
- Canis lupus familiaris (Dog) (Canis familiaris): CYP1A1, Cytochrome P450 1A1 (P56590; physiological direction left-to-right; by similarity); CYP1A2, Cytochrome P450 1A2 (P56592; physiological direction left-to-right; by similarity)
- Cavia porcellus (Guinea pig): CYP1A1, Cytochrome P450 1A1 (Q06367; physiological direction left-to-right; by similarity); CYP1A2, Cytochrome P450 1A2 (Q64391; physiological direction left-to-right; by similarity)
- Felis catus (Cat) (Felis silvestris catus): CYP1A2, Cytochrome P450 1A2 (Q5KQT6; physiological direction left-to-right; by similarity); CYP1A1, Cytochrome P450 1A1 (Q5KQT7; physiological direction left-to-right; by similarity)
- Macaca fascicularis (Crab-eating macaque) (Cynomolgus monkey): CYP1A2, Cytochrome P450 1A2 (O77809; physiological direction left-to-right; by similarity); CYP1A1, Cytochrome P450 1A1 (P33616; physiological direction left-to-right; by similarity)
- Macaca fuscata fuscata (Japanese macaque): CYP1A2, Cytochrome P450 1A2 (Q4H4C3; physiological direction left-to-right; by similarity)
- Macaca mulatta (Rhesus macaque): CYP1A1, Cytochrome P450 1A1 (Q6GUR1; physiological direction left-to-right; by similarity)
- Mesocricetus auratus (Golden hamster): CYP1A2, Cytochrome P450 1A2 (P24453; physiological direction left-to-right; by similarity); CYP1A1, Cytochrome P450 1A1 (Q00557; physiological direction left-to-right; by similarity)
- Oryctolagus cuniculus (Rabbit): CYP1A2, Cytochrome P450 1A2 (P00187; physiological direction left-to-right; by similarity); CYP1A1, Cytochrome P450 1A1 (P05176; physiological direction left-to-right; by similarity)
- Ovis aries (Sheep): CYP1A1, Cytochrome P450 1A1 (P56591; physiological direction left-to-right; by similarity)
- Pongo abelii (Sumatran orangutan) (Pongo pygmaeus abelii): CYP1A2, Cytochrome P450 1A2 (Q5RBQ1; physiological direction left-to-right; by similarity)

Literature: PMID:15766564, PMID:17112342, PMID:19965576, PMID:15041462
